Organism: Dictyostelium discoideum (Social amoeba)

Sub-pathway: alpha-D-mannose 1-phosphate from D-fructose 6-phosphate
Step 1 of 2: Probable mannose-6-phosphate isomerase, gene mpi, UniProt Q54PA0, EC 5.3.1.8
  D-mannose 6-phosphate = D-fructose 6-phosphate [RHEA:12356]
  Cofactors: Zn(2+)
  Location: Cytoplasm
Step 2 of 2: Phosphomannomutase 1, gene pmmA, UniProt Q54X03, EC 5.4.2.8
  alpha-D-mannose 1-phosphate = D-mannose 6-phosphate [RHEA:11140]
  Location: Cytoplasm
  Function: Involved in the synthesis of the GDP-mannose and dolichol-phosphate-mannose required for a number of critical mannosyl transfer reactions.
Step 2 of 2: Phosphomannomutase 2, gene pmmB, UniProt Q86B09, EC 5.4.2.8
  alpha-D-mannose 1-phosphate = D-mannose 6-phosphate [RHEA:11140]
  Location: Cytoplasm

Sub-pathway: GDP-alpha-D-mannose from alpha-D-mannose 1-phosphate (GTP route)
Step 1 of 1: Mannose-1-phosphate guanylyltransferase catalytic subunit beta, gene gmppB, UniProt Q54K39, EC 2.7.7.13
  alpha-D-mannose 1-phosphate + GTP + H(+) <=> GDP-alpha-D-mannose + diphosphate [RHEA:15229]
  Cofactors: Mg(2+)
  Regulation: Enzyme activity is reduced by incorporation into the GMPPA-GMPPB mannose-1-phosphate guanylyltransferase complex. Allosterically inhibited, when part of the GMPPA-GMPPB complex, by GDP-alpha-D-mannose binding to GMPPA.
  Function: Catalytic subunit of the GMPPA-GMPPB mannose-1-phosphate guanylyltransferase complex (By similarity). Catalyzes the formation of GDP-mannose, an essential precursor of glycan moieties of glycoproteins and glycolipids (By similarity). Can catalyze the reverse reaction in vitro (By similarity). Together with GMPPA regulates GDP-alpha-D-mannose levels (By similarity).
  Evidence for the pathway: by similarity

Pathway: GDP-alpha-D-mannose biosynthesis (nucleotide-sugar biosynthesis) in Dictyostelium discoideum (Social amoeba).
